MNXR120251: 3-hydroxyacyl-[acyl-carrier-protein] dehydratase

Reaction: a (3R,11Z)-3-hydroxy-icos-11-enoyl-[acp] (MNXM147902) = a (2E,11Z)-icosa-2,11-dienoyl-[acp] (MNXM148051) + H2O (WATER)
Mass and charge balanced.
Compounds:
- a (3R,11Z)-3-hydroxy-icos-11-enoyl-[acp] (MNXM147902; metacycM:3R-11Z-3-hydroxy-icos-11-enoyl-ACPs), C34H61N3O10PS*2, charge -1, SMILES [*]N[C@@H](COP(=O)([O-])OCC(C)(C)[C@@H](O)C(=O)NCCC(=O)NCCSC(=O)C[C@H](O)CCCCCCC/C=C\CCCCCCCC)C([*])=O
- a (2E,11Z)-icosa-2,11-dienoyl-[acp] (MNXM148051; metacycM:2E-11Z-icosa-2-11-dienoyl-ACPs), C34H59N3O9PS*2, charge -1, SMILES [*]N[C@@H](COP(=O)([O-])OCC(C)(C)[C@@H](O)C(=O)NCCC(=O)NCCSC(=O)/C=C/CCCCCCC/C=C\CCCCCCCC)C([*])=O
- H2O (WATER; mnx:WATER), H2O, charge 0, SMILES [H]O[H]
EC numbers: 4.2.1.59 (3-hydroxyacyl-[acyl-carrier-protein] dehydratase)

The same reaction in each source database:
- MetaCyc RXN-16631: a (3R,11Z)-3-hydroxy-icos-11-enoyl-[acp] => a (2E,11Z)-icosa-2,11-dienoyl-[acp] + H2O
- ModelSEED rxn41941: 2 H+ + 3R-11Z-3-hydroxy-icos-11-enoyl-ACPs = H2O + 2E-11Z-icosa-2-11-dienoyl-ACPs
